A KEGG ortholog group

[Functional classification]
  KEGG Orthology (KO) > Brite Hierarchies > Protein families: metabolism > Protein kinases
  KEGG Orthology (KO) > Brite Hierarchies > Protein families: signaling and cellular processes > Two-component system
  Enzymes > 2. Transferases > 2.7  Transferring phosphorus-containing groups > 2.7.13  Protein-histidine kinases > 2.7.13.3  histidine kinase
  Protein kinases > Histidine kinases > NarL family
  Two-component system > NarL family > Unclassified

The ortholog described above: two-component system, NarL family, sensor kinase
KEGG ortholog K02480
EC: 2.7.13.3

[Genes in model organisms]
  Bacillus subtilis subsp. subtilis 168: yhcY
  Mycobacterium tuberculosis H37Rv: Rv0845
  Synechocystis sp. PCC 6803: sll1590

[Cross-references]
  COG: COG0642
  GO: 0000155

[References]
  Hosie AH et al. A monocarboxylate permease of Rhizobium leguminosarum is the first member of a new subfamily of transporters. J Bacteriol 184:5436-48 (2002) doi:10.1128/jb.184.19.5436-5448.2002
